1-(3-(4-phenoxyphenoxy)-2-oxopropyl)indole-5-carboxylic acid
organism not stated, Comparative Toxicogenomics Database, MeSH C585955

1-(3-(4-phenoxyphenoxy)-2-oxopropyl)indole-5-carboxylic acid results in decreased activity of protein:
- PLA2G4A (PMID 24120545)
